Pathway figure: A metabolic checkpoint protein GlmR is important for diverting carbon into peptidoglycan biosynthesis in Bacillus subtilis
Paper: A metabolic checkpoint protein GlmR is important for diverting carbon into peptidoglycan biosynthesis in Bacillus subtilis. Vaidehi Patel, et al. PLoS Genet. 2018 Sep;14(9):e1007689. PMC6171935, F1
Possible Homo sapiens genes, matched automatically to the figure's text: PAEP, NAGA, RASA1, IL31RA, FBP1

Caption: Central carbon metabolism (CCM; glycolysis/gluconeogenesis, pentose phosphate pathway and TCA cycle) is shown with black colored fonts and arrows. Black double headed arrows represent bidirectional enzyme reactions. Single headed black and red arrows represent glycolysis- and gluconeogenesis-specific enzymatic steps, respectively. UDP-Glc biosynthesis and its incorporation in teichoic acids is depicted in green. Steps of peptidoglycan biosynthesis and GlcNAc feeding into central carbon metabolism are shown in blue and orange, respectively. Black dashed arrow indicates activation.
